# Adenine phosphoribosyltransferase (APRT, UniProt P07741)

Organism: Homo sapiens
EC: 2.4.2.7
Copies in the complex: 2

## Function
Catalyzes a salvage reaction resulting in the formation of AMP, that is energically less costly than de novo synthesis.

## Reactions catalysed
Guanosine monophosphate + Pyrophosphate <=> Guanine + Phosphoribosyl pyrophosphate
Adenosine monophosphate + Pyrophosphate <=> Adenine + Phosphoribosyl pyrophosphate
AICAR + Pyrophosphate <=> 5-Aminoimidazole-4-carboxamide + Phosphoribosyl pyrophosphate